Curated chemical-gene interactions, Comparative Toxicogenomics Database
Organism: Mus musculus

The compound results in increased expression of:
- Bcl2l1 (PMID 11330834)

The compound results in decreased activity of protein:
- Cyp2e1 (PMID 11330834)

Interactions in context:
- the compound inhibits the reaction [Thioacetamide results in increased expression of ACTA2 mRNA] (PMID 22863721)
- the compound inhibits the reaction [Thioacetamide results in increased expression of ACTA2 protein] (PMID 22863721)
- the compound inhibits the reaction [Hydrogen Peroxide results in increased expression of BAX protein] (PMID 25242411)
- the compound inhibits the reaction [Hydrogen Peroxide results in decreased expression of BCL2 protein] (PMID 25242411)
- the compound inhibits the reaction [Hydrogen Peroxide results in increased cleavage of and results in increased activity of CASP3 protein] (PMID 25242411)
- the compound inhibits the reaction [Thioacetamide results in increased expression of COL1A1 mRNA] (PMID 22863721)
- the compound inhibits the reaction [Thioacetamide results in increased expression of COL1A1 protein] (PMID 22863721)
- the compound inhibits the reaction [Hydrogen Peroxide affects the localization of CYCS protein] (PMID 25242411)
- CYP2E1 protein results in increased metabolism of the compound (PMID 11330834)
- the compound inhibits the reaction [titanium dioxide results in decreased expression of GCLC protein] (PMID 28780322)
- the compound inhibits the reaction [titanium dioxide results in increased expression of GPT protein] (PMID 28780322)
- the compound inhibits the reaction [Sodium Fluoride results in increased expression of HAMP mRNA] (PMID 29743442)
- the compound inhibits the reaction [Sodium Fluoride results in increased expression of HAMP protein] (PMID 29743442)
- [Arsenic Trioxide co-treated with the compound] results in increased expression of HMOX1 mRNA (PMID 25966753)
- the compound inhibits the reaction [titanium dioxide results in decreased expression of HMOX1 protein] (PMID 28780322)
- [Arsenic Trioxide co-treated with the compound] results in increased expression of NFE2L2 mRNA (PMID 25966753)
- the compound inhibits the reaction [titanium dioxide results in decreased expression of NFE2L2 protein] (PMID 28780322)
- [Arsenic Trioxide co-treated with the compound] results in increased expression of NQO1 mRNA (PMID 25966753)
- the compound inhibits the reaction [titanium dioxide results in decreased expression of NQO1 protein] (PMID 28780322)
- the compound inhibits the reaction [Sodium Fluoride results in decreased expression of SLC40A1 mRNA] (PMID 29743442)
- the compound inhibits the reaction [Sodium Fluoride results in decreased expression of SLC40A1 protein] (PMID 29743442)
- the compound inhibits the reaction [Thioacetamide results in increased expression of TGFB1 mRNA] (PMID 22863721)
- the compound inhibits the reaction [Hydrogen Peroxide results in increased expression of TRP53 protein] (PMID 25242411)

Effects on cell and tissue processes:
- the compound inhibits the reaction [Sodium Fluoride results in decreased cell redox homeostasis], in Liver (PMID 29743442)
- the compound inhibits the reaction [[Sodium Fluoride results in decreased cell redox homeostasis] which results in decreased abundance of Antioxidants], in Liver (PMID 29743442)
- the compound results in increased cellular metabolic process, in Kidney Tubules, Epithelial Cells, Cells, Cultured (PMID 31874164)
- the compound inhibits the reaction [titanium dioxide results in increased cellular response to DNA damage stimulus], in Heart (PMID 28780322)
- the compound inhibits the reaction [titanium dioxide results in increased cellular response to DNA damage stimulus], in Liver (PMID 28780322)
- the compound inhibits the reaction [titanium dioxide results in increased cellular response to DNA damage stimulus], in Kidney (PMID 28780322)
- the compound inhibits the reaction [titanium dioxide results in increased creatine kinase activity], in Serum (PMID 28780322)
- the compound promotes the reaction [INS protein results in increased establishment of protein localization to plasma membrane], in 3T3-L1 Cells (PMID 30591588)
- the compound promotes the reaction [[INS protein results in increased establishment of protein localization to plasma membrane] which affects the localization of SLC2A4 protein], in 3T3-L1 Cells (PMID 30591588)
- the compound inhibits the reaction [Arsenic Trioxide results in decreased glutathione biosynthetic process], in Testis (PMID 25966753)
- the compound inhibits the reaction [titanium dioxide results in decreased glutathione peroxidase activity], in Liver (PMID 28780322)
- the compound inhibits the reaction [Sodium Fluoride results in decreased iron ion homeostasis], in Liver (PMID 29743442)
- the compound inhibits the reaction [[Sodium Fluoride results in decreased iron ion homeostasis] which results in increased abundance of Iron], in Liver (PMID 29743442)
- the compound inhibits the reaction [titanium dioxide results in increased lactate dehydrogenase activity], in Serum (PMID 28780322)
- the compound inhibits the reaction [titanium dioxide results in increased leukocyte migration involved in inflammatory response], in Kidney Glomerulus (PMID 28780322)
- the compound inhibits the reaction [titanium dioxide results in increased lipid catabolic process], in Heart (PMID 28780322)
- the compound inhibits the reaction [titanium dioxide results in increased lipid catabolic process], in Liver (PMID 28780322)
- the compound inhibits the reaction [titanium dioxide results in increased lipid catabolic process], in Kidney (PMID 28780322)
- the compound inhibits the reaction [Sodium Fluoride results in increased lipid oxidation], in Liver (PMID 29743442)
- the compound inhibits the reaction [[Sodium Fluoride results in increased lipid oxidation] which results in increased abundance of Malondialdehyde], in Liver (PMID 29743442)
- the compound inhibits the reaction [Hydrogen Peroxide results in decreased mitochondrial electron transport, cytochrome c to oxygen], in Osteoblasts, Cell Line, Mitochondria (PMID 25242411)
- the compound inhibits the reaction [Sodium Fluoride results in increased negative regulation of glutathione peroxidase activity], in Liver (PMID 29743442)
- the compound inhibits the reaction [Sodium Fluoride results in increased negative regulation of superoxide dismutase activity], in Liver (PMID 29743442)
- the compound inhibits the reaction [Hydrogen Peroxide results in decreased positive regulation of mitochondrial membrane potential], in Osteoblasts, Cell Line, Mitochondria (PMID 25242411)
- the compound inhibits the reaction [Hydrogen Peroxide results in increased positive regulation of reactive oxygen species biosynthetic process], in Osteoblasts, Cell Line (PMID 25242411)
- the compound inhibits the reaction [[Hydrogen Peroxide results in increased positive regulation of reactive oxygen species biosynthetic process] which results in increased abundance of Superoxides], in Osteoblasts, Cell Line, Mitochondria (PMID 25242411)
- the compound inhibits the reaction [Hydrogen Peroxide results in increased positive regulation of release of cytochrome c from mitochondria], in Osteoblasts, Cell Line (PMID 25242411)
- the compound inhibits the reaction [titanium dioxide results in increased reactive oxygen species biosynthetic process], in Heart (PMID 28780322)
- the compound inhibits the reaction [titanium dioxide results in increased reactive oxygen species biosynthetic process], in Liver (PMID 28780322)
- the compound inhibits the reaction [titanium dioxide results in increased reactive oxygen species biosynthetic process], in Kidney (PMID 28780322)
- the compound inhibits the reaction [Arsenic Trioxide results in decreased superoxide dismutase activity], in Testis (PMID 25966753)
- the compound inhibits the reaction [titanium dioxide results in decreased superoxide dismutase activity], in Liver (PMID 28780322)

Compound: Grape Seed Proanthocyanidins (MeSH C511402)
